Protein: LARP6 (La ribonucleoprotein 6, translational regulator)
Organism: Homo sapiens
Source: PhosphoSitePlus regulatory sites
UniProt: Q9BRS8

Modified sites with a known effect (3):
- S348 phosphorylation: DPESNPTsPMAGRRH | function: molecular association, regulation; intracellular localization | process: translation, induced | protein binding: STRAP (induced) | note: regulates collagen production, contributes to LARP6 nuclear distribution, asssociation of LARP6 with ER membrane. | PMID 28112218
- S409 phosphorylation: GRLNCSTsPEIFRKC | function: molecular association, regulation; intracellular localization | process: translation, induced | protein binding: STRAP (induced) | note: regulates collagen production, contributes to LARP6 nuclear distribution, asssociation of LARP6 with ER membrane. | PMID 28112218
- S451 phosphorylation: QEKSPGTsPLLSRKM | function: protein degradation | note: collagen synthesis | PMID 26932461
